MNXR193877: reaction in the MetaNetX namespace

Reaction: a beta-D-glucosyl-N-acylsphingosine (MNXM1371168) [side 1] + H(+) (MNXM1) [side 2] + ADP (MNXM40333) [side 2] + phosphate (MNXM9) [side 2] = a beta-D-glucosyl-N-acylsphingosine (MNXM1371168) [side 2] + ATP (MNXM3) [side 2] + H2O (WATER) [side 2]
Mass and charge balanced. Transport between compartments.
Compounds:
- a beta-D-glucosyl-N-acylsphingosine (MNXM1371168; metacycM:Glucosyl-acyl-sphingosines), C25H46NO8*, charge 0, SMILES [*]C(=O)N[C@@H](CO[C@@H]1O[C@H](CO)[C@@H](O)[C@H](O)[C@H]1O)[C@H](O)/C=C/CCCCCCCCCCCCC
- H(+) (MNXM1; mnx:PROTON), H, charge 1, SMILES [H+]
- ADP (MNXM40333; chebi:456216), C10H12N5O10P2, charge -3, SMILES NC1=NC=NC2=C1N=CN2[C@@H]1O[C@H](COP(=O)([O-])OP(=O)([O-])[O-])[C@@H](O)[C@H]1O
- phosphate (MNXM9; chebi:43474), HO4P, charge -2, SMILES [H]OP(=O)([O-])[O-]
- ATP (MNXM3; chebi:30616), C10H12N5O13P3, charge -4, SMILES NC1=NC=NC2=C1N=CN2[C@@H]1O[C@H](COP(=O)([O-])OP(=O)([O-])OP(=O)([O-])[O-])[C@@H](O)[C@H]1O
- H2O (WATER; mnx:WATER), H2O, charge 0, SMILES [H]O[H]
EC numbers: 7.6.2

The same reaction in each source database:
- MetaCyc RXN-22394: a beta-D-glucosyl-N-acylsphingosine [inside] + ATP [inside] + H2O [inside] => a beta-D-glucosyl-N-acylsphingosine [outside] + ADP [inside] + phosphate [inside] + H+ [inside]
